Participants:
- 2-deoxyecdysone 22-phosphate [2-deoxyecdysone 22-phosphate(2−)]: CHEBI:147386; formula C27H43O8P, charge -2; SMILES C[C@@H]([C@H]1CC[C@@]2(O)C3=CC(=O)[C@@H]4C[C@@H](O)CC[C@]4(C)[C@H]3CC[C@]12C)[C@@H](CCC(C)(C)O)OP(=O)([O-])[O-]
- H2O [water]: CHEBI:15377; formula H2O, charge 0; SMILES O
- 2-deoxyecdysone: CHEBI:19566; formula C27H44O5, charge 0; SMILES C[C@H]([C@H](O)CCC(C)(C)O)[C@H]1CC[C@@]2(O)C3=CC(=O)[C@@H]4C[C@@H](O)CC[C@]4(C)[C@H]3CC[C@]12C
- phosphate [hydrogenphosphate]: CHEBI:43474; formula HO4P, charge -2; SMILES O=P([O-])([O-])O
Reaction SMILES (left to right): [H][C@@]12C[C@@H](O)CC[C@]1(C)[C@@]1([H])CC[C@@]3(C)[C@@](O)(CC[C@]3([H])[C@H](C)[C@@H](CCC(C)(C)O)OP(=O)([O-])[O-])/C1=C/C2=O.[H]O[H]>>[H][C@@]12C[C@@H](O)CC[C@]1(C)[C@@]1([H])CC[C@@]3(C)[C@@](O)(CC[C@]3([H])[C@H](C)[C@H](O)CCC(C)(C)O)/C1=C/C2=O.O=P([O-])([O-])O
Status: approved, chemically balanced.

Enzymes curated in Swiss-Prot (2 proteins, 2 organisms):
- Bombyx mori (Silk moth): EPP, Ecdysteroid-phosphate phosphatase (Q7YTB0; experimental; PMID:12721294)
- Drosophila melanogaster (Fruit fly): Epp, Ecdysteroid-phosphate phosphatase (Q9VCE9; by similarity)

Literature: PMID:18937503, PMID:12721294

These participants make up RHEA:63584: 2-deoxyecdysone 22-phosphate + H2O = 2-deoxyecdysone + phosphate
Gene Ontology function: GO:0102531 ecdysteroid-phosphate phosphatase activity
